ZDHHC5: pathway-derived functional interactions
Reactome functional interaction network. Organism: Homo sapiens.

ZDHHC5 is functionally linked, without direction, to [same complex] GOLGA7.